HOXD12: pathway-derived functional interactions
Reactome functional interaction network. Organism: Homo sapiens.

- HOXD12 is acted on by [expression control] CTBP2, TCF12.